A KEGG ortholog group

Reactions catalysed:
- dTDP-4-oxo-2,6-dideoxy-D-allose <=> dTDP-4-deoxy-4-thio-alpha-D-digitoxose (R11470)

Pathways:
- Polyketide sugar unit biosynthesis (map00523)
- Biosynthesis of secondary metabolites (map01110)

This ortholog is C-S lyase.
KEGG ortholog K21330
Symbol: calS4

Cross-references:
- COG: COG0520

References:
- Ahlert J et al. The calicheamicin gene cluster and its iterative type I enediyne PKS. Science 297:1173-6 (2002) PMID:12183629
